MNXR195225: reaction in the MetaNetX namespace

Reaction: Albumin + aflatoxin B1 = Aflatoxin B1-albumin complex
Not balanced or not checked.
Compounds:
- Albumin (MNXM1137504; sabiorkM:32257)
- aflatoxin B1 (MNXM735258; chebi:2504), C17H12O6, charge 0, SMILES COC1=C2C3=C(C(=O)CC3)C(=O)OC2=C2C(=C1)O[C@H]1OC=C[C@@H]21
- Aflatoxin B1-albumin complex (MNXM1137507; sabiorkM:32260)

The same reaction in each source database:
- SABIO-RK 15847: Aflatoxin B1 + Albumin = Aflatoxin B1-albumin complex
